iEC1368_DH5a: penicillin breakdown
Organism: Escherichia coli DH5[alpha]
2 reactions and 4 genes.
The model file names no subsystems; reactions are grouped by the subsystem or pathway that their identifiers have in BiGG, VMH, KEGG or MetaCyc, so a group may be only a fragment of its pathway.

1. Penicillin transport via outer membrane porin
   Penicillin G [extracellular space] <=> Penicillin G [periplasm]
   Genes: PhoE [locus_4404] or OmpF [locus_224] or OmpN [locus_4006] or OmpC [locus_1000]

2. 6 aminopenicillanic acid transport via outer membrane porin
   6 Aminopenicillanic acid [extracellular space] <=> 6 Aminopenicillanic acid [periplasm]
   Genes: PhoE [locus_4404] or OmpF [locus_224] or OmpN [locus_4006] or OmpC [locus_1000]